γ-linolenate biosynthesis II (animals)

Organism: Mus musculus
Source: MouseCyc (gene list; steps from MetaCyc)

Reactions in order:
1. linoleate + coenzyme A + ATP => linoleoyl-CoA + diphosphate + AMP (EC 6.2.1.3; RXN-9673)
2. linoleoyl-CoA + dioxygen + 2 ferrocytochrome b5 + 2 H+ => γ-linolenoyl-CoA + 2 H2O + 2 ferricytochrome b5 (EC 1.14.19.3; 1.14.19.3-RXN)

Genes (4): Fads1, Acsl3, Slc27a2, Acsbg2

Identifier: PWY-6000
Synonyms: γ-linolenate biosynthesis II (animals)
Pathway class: γ-Linolenate Biosynthesis
Part of: arachidonate biosynthesis III (6-desaturase, mammals)
Expected taxonomic range: Opisthokonta
Key reactions: linoleoyl-CoA 6-desaturase
